Reaction: (S)-styrene oxide (MNXM2034) = 2-phenylacetaldehyde (MNXM473)
Mass and charge balanced.

The same reaction in each source database:
- KEGG: Styrene oxide <=> Phenylacetaldehyde
- KEGG: (S)-2-Phenyloxirane <=> Phenylacetaldehyde
- MetaCyc: (S)-2-phenyloxirane => phenylacetaldehyde
- MetaCyc: styrene oxide = phenylacetaldehyde
- Rhea: styrene oxide = 2-phenylacetaldehyde
- ModelSEED: Styrene oxide = alpha-Tolualdehyde
- ModelSEED: (S)-2-phenyloxirane = alpha-Tolualdehyde
- ModelSEED: 2-Phenyloxirane = alpha-Tolualdehyde

Names: styrene-oxide isomerase; styrene-oxide isomerase (epoxide-cleaving); Styrene-oxide isomerase; R02615; epoxystyrene isomerase; RXN-12765.c; SOI; STYRENE-OXIDE-ISOMERASE-RXN.c
EC numbers: 5.3.99; 5.3.99.-; 5.3.99.7 (styrene-oxide isomerase)
Source identifiers: KEGG R02615, KEGG R10697, MetaCyc RXN-12765, MetaCyc STYRENE-OXIDE-ISOMERASE-RXN, Rhea 21604, ModelSEED rxn01904, ModelSEED rxn23164, ModelSEED rxn27225
MetaNetX MNXR107616
